sphingosine 1-phosphate
Rattus norvegicus, Comparative Toxicogenomics Database, MeSH C060506

Sphingosine 1-phosphate results in increased expression of protein:
- Acta2, Atg5, Becn1, Col1a1, S1pr2 (PMID 37169277)
- Fn1 (PMID 21998146)

Sphingosine 1-phosphate results in increased expression of mRNA:
- Acta2, Atg5, Becn1, Col1a1, Map1lc3b (PMID 37169277)

Sphingosine 1-phosphate results in increased activity of protein:
- S1pr2 (PMID 22406263)

Sphingosine 1-phosphate results in increased phosphorylation of protein:
- Smad3 (PMID 37169277)

Sphingosine 1-phosphate results in decreased expression of protein:
- Sqstm1 (PMID 37169277)

Interactions in context:
- sphingosine 1-phosphate promotes the reaction [dibutyldichlorotin results in increased expression of ACTA2 mRNA] (PMID 37169277)
- sphingosine 1-phosphate promotes the reaction [dibutyldichlorotin results in increased expression of ACTA2 protein] (PMID 37169277)
- 3-methyladenine inhibits the reaction [sphingosine 1-phosphate results in increased expression of ATG5 protein] (PMID 37169277)
- JTE 013 inhibits the reaction [sphingosine 1-phosphate results in increased expression of ATG5 protein] (PMID 37169277)
- sphingosine 1-phosphate promotes the reaction [dibutyldichlorotin results in increased expression of ATG5 mRNA] (PMID 37169277)
- sphingosine 1-phosphate promotes the reaction [dibutyldichlorotin results in increased expression of ATG5 protein] (PMID 37169277)
- sphingosine 1-phosphate promotes the reaction [dibutyldichlorotin results in increased expression of BECN1 mRNA] (PMID 37169277)
- sphingosine 1-phosphate promotes the reaction [dibutyldichlorotin results in increased expression of BECN1 protein] (PMID 37169277)
- sphingosine 1-phosphate promotes the reaction [dibutyldichlorotin results in increased expression of and results in increased cleavage of CASP1 protein] (PMID 37169277)
- sphingosine 1-phosphate promotes the reaction [dibutyldichlorotin results in increased expression of CASP1 mRNA] (PMID 37169277)
- 3-methyladenine inhibits the reaction [sphingosine 1-phosphate results in increased expression of COL1A1 protein] (PMID 37169277)
- JTE 013 inhibits the reaction [sphingosine 1-phosphate results in increased expression of COL1A1 protein] (PMID 37169277)
- N-(1,2,3,5,6,7-hexahydro-S-indacen-4-ylcarbamoyl)-4-(2-hydroxy-2-propanyl)-2-furansulfonamide inhibits the reaction [sphingosine 1-phosphate results in increased expression of COL1A1 protein] (PMID 37169277)
- sphingosine 1-phosphate promotes the reaction [dibutyldichlorotin results in increased expression of COL1A1 mRNA] (PMID 37169277)
- 2-(2-amino-3-methoxyphenyl)-4H-1-benzopyran-4-one inhibits the reaction [[sphingosine 1-phosphate co-treated with Glucose] results in increased expression of FN1 protein] (PMID 22406263)
- 3-methyladenine inhibits the reaction [sphingosine 1-phosphate results in increased expression of FN1 protein] (PMID 37169277)
- 3-methyladenine inhibits the reaction [sphingosine 1-phosphate results in increased phosphorylation of and results in increased lipidation of FN1 protein] (PMID 37169277)
- Curcumin inhibits the reaction [sphingosine 1-phosphate results in increased expression of FN1 protein] (PMID 21998146)
- [JTE 013 binds to and results in decreased activity of S1PR2 protein] inhibits the reaction [[sphingosine 1-phosphate co-treated with Glucose] results in increased expression of FN1 protein] (PMID 22406263)
- [JTE 013 binds to and results in decreased activity of S1PR2 protein] inhibits the reaction [sphingosine 1-phosphate results in increased expression of FN1 protein] (PMID 22406263)
- JTE 013 inhibits the reaction [sphingosine 1-phosphate results in increased expression of FN1 protein] (PMID 37169277)
- N-(1,2,3,5,6,7-hexahydro-S-indacen-4-ylcarbamoyl)-4-(2-hydroxy-2-propanyl)-2-furansulfonamide inhibits the reaction [sphingosine 1-phosphate results in increased expression of FN1 protein] (PMID 37169277)
- SB 203580 inhibits the reaction [[sphingosine 1-phosphate co-treated with Glucose] results in increased expression of FN1 protein] (PMID 22406263)
- [sphingosine 1-phosphate co-treated with Glucose] results in increased expression of FN1 protein (PMID 22406263)
- sphingosine 1-phosphate promotes the reaction [dibutyldichlorotin results in increased expression of FN1 protein] (PMID 37169277)
- [sphingosine 1-phosphate results in increased activity of S1PR2 protein] which results in increased expression of FN1 (PMID 22406263)
- 3-methyladenine inhibits the reaction [sphingosine 1-phosphate results in increased expression of IL18 protein] (PMID 37169277)
- JTE 013 inhibits the reaction [sphingosine 1-phosphate results in increased expression of IL18 protein] (PMID 37169277)
- N-(1,2,3,5,6,7-hexahydro-S-indacen-4-ylcarbamoyl)-4-(2-hydroxy-2-propanyl)-2-furansulfonamide inhibits the reaction [sphingosine 1-phosphate results in increased expression of IL18 protein] (PMID 37169277)
- sphingosine 1-phosphate promotes the reaction [dibutyldichlorotin results in increased expression of IL18 protein] (PMID 37169277)
- JTE 013 inhibits the reaction [sphingosine 1-phosphate results in increased phosphorylation of and results in increased lipidation of MAP1LC3B protein] (PMID 37169277)
- sphingosine 1-phosphate promotes the reaction [dibutyldichlorotin results in increased expression of MAP1LC3B mRNA] (PMID 37169277)
- sphingosine 1-phosphate promotes the reaction [dibutyldichlorotin results in increased phosphorylation of and results in increased lipidation of MAP1LC3B protein] (PMID 37169277)
- sphingosine 1-phosphate results in increased phosphorylation of and results in increased lipidation of MAP1LC3B protein (PMID 37169277)
- 2-(2-amino-3-methoxyphenyl)-4H-1-benzopyran-4-one inhibits the reaction [[sphingosine 1-phosphate co-treated with Glucose] results in increased expression of MAPK1 protein modified form] (PMID 22406263)
- [sphingosine 1-phosphate co-treated with Glucose] results in increased expression of MAPK1 protein modified form (PMID 22406263)
- 2-(2-amino-3-methoxyphenyl)-4H-1-benzopyran-4-one inhibits the reaction [[sphingosine 1-phosphate co-treated with Glucose] results in increased expression of MAPK3 protein modified form] (PMID 22406263)
- [sphingosine 1-phosphate co-treated with Glucose] results in increased expression of MAPK3 protein modified form (PMID 22406263)
- 3-methyladenine inhibits the reaction [sphingosine 1-phosphate results in increased expression of NLRP3 protein] (PMID 37169277)
- JTE 013 inhibits the reaction [sphingosine 1-phosphate results in increased expression of NLRP3 protein] (PMID 37169277)
- N-(1,2,3,5,6,7-hexahydro-S-indacen-4-ylcarbamoyl)-4-(2-hydroxy-2-propanyl)-2-furansulfonamide inhibits the reaction [sphingosine 1-phosphate results in increased expression of NLRP3 protein] (PMID 37169277)
- sphingosine 1-phosphate promotes the reaction [dibutyldichlorotin results in increased expression of NLRP3 mRNA] (PMID 37169277)
- sphingosine 1-phosphate promotes the reaction [dibutyldichlorotin results in increased expression of NLRP3 protein] (PMID 37169277)
- [Bezafibrate results in increased activity of PPARA protein] which results in decreased abundance of sphingosine 1-phosphate (PMID 18024222)
- S1PR1 protein results in increased susceptibility to sphingosine 1-phosphate (PMID 20844107)
- sphingosine 1-phosphate binds to and results in increased activity of S1PR1 protein (PMID 20844107)
- [JTE 013 binds to and results in decreased activity of S1PR2 protein] results in decreased susceptibility to [sphingosine 1-phosphate co-treated with Glucose] (PMID 22406263)
- [JTE 013 binds to and results in decreased activity of S1PR2 protein] which results in decreased susceptibility to sphingosine 1-phosphate (PMID 22406263)
- JTE 013 inhibits the reaction [sphingosine 1-phosphate results in increased expression of S1PR2 protein] (PMID 37169277)
- sphingosine 1-phosphate promotes the reaction [dibutyldichlorotin results in increased expression of S1PR2 protein] (PMID 37169277)

Effects on cell and tissue processes:
- [Indomethacin affects amine metabolic process] which results in increased abundance of sphingosine 1-phosphate, in Serum (PMID 36868495)
- [dibutyldichlorotin co-treated with sphingosine 1-phosphate] results in increased amylase secretion, in Serum (PMID 37169277)
- sphingosine 1-phosphate inhibits the reaction [Gentamicins results in increased cell death], in Organ of Corti, Hair Cells, Auditory, Cells, Cultured (PMID 20709153)
- [Acetaminophen affects lipid metabolic process] which results in increased abundance of sphingosine 1-phosphate, in Plasma (PMID 32479839)
- [bromobenzene affects lipid metabolic process] which results in increased abundance of sphingosine 1-phosphate, in Plasma (PMID 32479839)
- [Plant Extracts affects metabolic process] which results in decreased abundance of sphingosine 1-phosphate, in Serum (PMID 34089294)
- [3-amino-4-(3-hexylphenylamino)-4-oxobutylphosphonic acid co-treated with BML 241] inhibits the reaction [sphingosine 1-phosphate results in increased neuronal action potential propagation], in Sensory Receptor Cells, Cells, Cultured (PMID 25880547)
- S1PR1 mutant form inhibits the reaction [sphingosine 1-phosphate results in increased neuronal action potential propagation], in Sensory Receptor Cells, Cells, Cultured (PMID 25880547)
- S1PR3 mutant form inhibits the reaction [sphingosine 1-phosphate results in increased neuronal action potential propagation], in Sensory Receptor Cells, Cells, Cultured (PMID 25880547)
- sphingosine 1-phosphate results in increased neuronal action potential propagation, in Sensory Receptor Cells, Cells, Cultured (PMID 25880547)
- S1PR2 protein promotes the reaction [sphingosine 1-phosphate results in increased positive regulation of autophagy], in Pancreatic Stellate Cells (PMID 37169277)
- sphingosine 1-phosphate promotes the reaction [dibutyldichlorotin results in increased positive regulation of autophagy], in Pancreas (PMID 37169277)
- sphingosine 1-phosphate results in increased positive regulation of autophagy, in Pancreatic Stellate Cells (PMID 37169277)
- [JTE 013 binds to and results in decreased activity of S1PR2 protein] inhibits the reaction [sphingosine 1-phosphate affects positive regulation of cell population proliferation], in Mesangial Cells, Cells, Cultured (PMID 22406263)
- [JTE 013 binds to and results in decreased activity of S1PR2 protein] inhibits the reaction [[sphingosine 1-phosphate co-treated with Glucose] affects positive regulation of cell population proliferation], in Mesangial Cells, Cells, Cultured (PMID 22406263)
- sphingosine 1-phosphate affects positive regulation of cell population proliferation, in Mesangial Cells, Cells, Cultured (PMID 22406263)
- [sphingosine 1-phosphate co-treated with Glucose] affects positive regulation of cell population proliferation, in Mesangial Cells, Cells, Cultured (PMID 22406263)
- [sphingosine 1-phosphate results in increased activity of S1PR2 protein] which affects positive regulation of ERK1 and ERK2 cascade (PMID 22406263)
- S1PR2 protein promotes the reaction [sphingosine 1-phosphate results in increased positive regulation of NLRP3 inflammasome complex assembly], in Pancreatic Stellate Cells (PMID 37169277)
- sphingosine 1-phosphate results in increased positive regulation of NLRP3 inflammasome complex assembly, in Pancreatic Stellate Cells (PMID 37169277)
- sphingosine 1-phosphate results in increased positive regulation of NLRP3 inflammasome complex assembly, in Pancreas (PMID 37169277)
- [sphingosine 1-phosphate results in increased activity of S1PR2 protein] which affects positive regulation of p38MAPK cascade (PMID 22406263)
- AGT protein modified form promotes the reaction [sphingosine 1-phosphate results in increased positive regulation of vascular associated smooth muscle cell migration], in Aorta, Muscle, Smooth, Vascular, Myocytes, Smooth Muscle, Cells, Cultured (PMID 29609002)
- sphingosine 1-phosphate results in increased positive regulation of vascular associated smooth muscle cell migration, in Aorta, Muscle, Smooth, Vascular, Myocytes, Smooth Muscle, Cells, Cultured (PMID 29609002)
- 2-(2-amino-3-methoxyphenyl)-4H-1-benzopyran-4-one inhibits the reaction [[sphingosine 1-phosphate co-treated with Glucose] affects regulation of ERK1 and ERK2 cascade], in Mesangial Cells, Cells, Cultured (PMID 22406263)
- [JTE 013 binds to and results in decreased activity of S1PR2 protein] inhibits the reaction [[sphingosine 1-phosphate co-treated with Glucose] affects regulation of ERK1 and ERK2 cascade], in Mesangial Cells, Cells, Cultured (PMID 22406263)
- [sphingosine 1-phosphate co-treated with Glucose] affects regulation of ERK1 and ERK2 cascade, in Mesangial Cells, Cells, Cultured (PMID 22406263)
- [Caffeine affects regulation of metabolic process] which affects the abundance of sphingosine 1-phosphate, in Serum (PMID 31568846)
- [Soot affects regulation of metabolic process] which results in increased abundance of sphingosine 1-phosphate, in Serum (PMID 31437482)
- 2-(2-amino-3-methoxyphenyl)-4H-1-benzopyran-4-one inhibits the reaction [[sphingosine 1-phosphate co-treated with Glucose] affects regulation of p38MAPK cascade], in Mesangial Cells, Cells, Cultured (PMID 22406263)
- [JTE 013 binds to and results in decreased activity of S1PR2 protein] inhibits the reaction [[sphingosine 1-phosphate co-treated with Glucose] affects regulation of p38MAPK cascade], in Mesangial Cells, Cells, Cultured (PMID 22406263)
- [sphingosine 1-phosphate co-treated with Glucose] affects regulation of p38MAPK cascade, in Mesangial Cells, Cells, Cultured (PMID 22406263)
- Indomethacin promotes the reaction [sphingosine 1-phosphate results in increased renal sodium excretion], in Kidney (PMID 16521006)
- sphingosine 1-phosphate results in increased renal sodium excretion, in Kidney (PMID 16521006)
- [paclobutrazol affects sphingolipid metabolic process] which results in decreased abundance of sphingosine 1-phosphate, in Serum (PMID 35298131)
- [Acrylamide affects sphingosine metabolic process] which results in decreased abundance of sphingosine 1-phosphate, in Serum (PMID 29658313)
